# 12(S)-HPETE
KEGG compound C05965
Also called: (5Z,8Z,10E,14Z)-(12S)-12-Hydroperoxyicosa-5,8,10,14-tetraenoic acid; (5Z,8Z,10E,14Z)-(12S)-12-Hydroperoxyicosa-5,8,10,14-tetraenoate; 12-Hydroperoxyeicosatetraenoate; 12-Hydroperoxyicosatetraenoate; 12-Hydroperoxyeicosatetraenoic acid; 12-Hydroperoxyicosatetraenoic acid

[Properties]
  Formula: C20H32O4
  Exact mass: 336.2301
  Mol weight: 336.46

[Reactions]
  Arachidonate + Oxygen <=> 12(S)-HPETE (R01596, EC 1.13.11.31)
  12(S)-HPETE <=> Hepoxilin A3 (R07039, EC 5.4.4.7)
  12(S)-HPETE <=> Hepoxilin B3 (R07040, EC 5.4.4.7, 5.4.4.-)
  2 Glutathione + 12(S)-HPETE <=> Glutathione disulfide + 12(S)-HETE + H2O (R13043, EC 1.11.1.12)
  12(S)-HPETE <=> 12-OxoETE + H2O (R13045, EC 4.2.1.152)

[Pathways]
  Arachidonic acid metabolism (map00590)
  Metabolic pathways (map01100)
  Serotonergic synapse (map04726)
  Inflammatory mediator regulation of TRP channels (map04750)

[Classification]
  Lipids > FA  Fatty acyls > FA01 Fatty Acids and Conjugates > FA0104 Hydroperoxy fatty acids
  Lipids > FA  Fatty acyls > FA03 Eicosanoids > FA0306 Hydroxy/hydroperoxyeicosatetraenoic acids

[Cross-references]
  PubChem: 8249
  ChEBI: 15626
  LIPIDMAPS: LMFA03060013
  J-GLOBAL: J341.562G
